A KEGG ortholog group

## Functional classification
* KEGG Orthology (KO) > Brite Hierarchies > Protein families: metabolism > Peptidases and inhibitors
* KEGG Orthology (KO) > Brite Hierarchies > Protein families: genetic information processing > Chromosome and associated proteins
* Peptidases and inhibitors > Metallo peptidases > Family M8: leishmanolysin family
* Chromosome and associated proteins > Eukaryotic type > Centrosome formation proteins > Centrosome duplication proteins > Other centrosome duplication proteins

The ortholog described above: leishmanolysin-like peptidase
KEGG ortholog K13539
Symbol: LMLN
EC: 3.4.24.-

## Genes in model organisms
* Homo sapiens (human): LMLN
* Mus musculus (house mouse): Lmln
* Drosophila melanogaster (fruit fly): Dmel_CG3953
* Caenorhabditis elegans (nematode): Y43F4A.1
* Rattus norvegicus (rat): Lmln
* Danio rerio (zebrafish): lmln

## References
* McHugh B et al. Invadolysin: a novel, conserved metalloprotease links mitotic structural rearrangements with cell migration. J Cell Biol 167:673-86 (2004) doi:10.1083/jcb.200405155
